MNXR182138: RXN-11196.c.metaexp.CPD-9956_UBIQUINONE-8

Reaction: ubiquinone-8 (MNXM1368798) + D-proline (MNXM162989) = ubiquinol-8 (MNXM191) + 1-pyrroline-2-carboxylate (MNXM957)
Mass and charge balanced.
Compounds:
- ubiquinone-8 (MNXM1368798; chebi:61683), C49H74O4, charge 0, SMILES COC1=C(OC)C(=O)C(C/C=C(\C)CC/C=C(\C)CC/C=C(\C)CC/C=C(\C)CC/C=C(\C)CC/C=C(\C)CC/C=C(\C)CCC=C(C)C)=C(C)C1=O
- D-proline (MNXM162989; chebi:57726), C5H9NO2, charge 0, SMILES O=C([O-])[C@H]1CCC[NH2+]1
- ubiquinol-8 (MNXM191; chebi:61682), C49H76O4, charge 0, SMILES COC1=C(O)C(C)=C(C/C=C(\C)CC/C=C(\C)CC/C=C(\C)CC/C=C(\C)CC/C=C(\C)CC/C=C(\C)CC/C=C(\C)CCC=C(C)C)C(O)=C1OC
- 1-pyrroline-2-carboxylate (MNXM957; chebi:39785), C5H7NO2, charge 0, SMILES O=C([O-])C1=[NH+]CCC1
EC numbers: 1.4.5.-

The same reaction in each source database:
- ModelSEED rxn37041 (RXN-11196.c.metaexp.CPD-9956_UBIQUINONE-8): D-Proline + Ubiquinone-8 = Ubiquinol-8 + 1-pyrroline 2-carboxylate
